Organism: Mus musculus
Source: miRTarBase
Content: experimentally tested microRNA to target interactions; genes are those of the organism named

Weak evidence from HITS-CLIP, PMID 21258322 (6):
Aim2, Grk4, Rs1, Tceanc2, Zfp65, Zfp937

Weak evidence from HITS-CLIP, PMID 23142080 (3):
Peg3, Dst, Kcnj10

Weak evidence from HITS-CLIP, PMID 23597149 (2):
Mup13, Mup7

Weak evidence from HITS-CLIP, PMID 25083871 (3):
- Cpeb1 (cytoplasmic polyadenylation element binding protein 1)
- Ilf3 (interleukin enhancer binding factor 3)
- Tet2 (tet methylcytosine dioxygenase 2)

microRNA: mmu-miR-1931
